Pathway: selenocysteinyl-tRNA(Sec) biosynthesis
Organism: Trichodesmium erythraeum (strain IMS101)

Class: Aminoacyl-tRNA biosynthesis

Sub-pathway: L-seryl-tRNA(Sec) from L-serine and tRNA(Sec)
Step 1 of 1: Serine--tRNA ligase, gene serS (Tery_3523), UniProt Q10YR2, EC 6.1.1.11
  tRNA(Ser) + L-serine + ATP = L-seryl-tRNA(Ser) + AMP + diphosphate + H(+) [RHEA:12292]
  tRNA(Sec) + L-serine + ATP = L-seryl-tRNA(Sec) + AMP + diphosphate + H(+) [RHEA:42580]
  Location: Cytoplasm
  Evidence for the pathway: by sequence model
